EpCAM and its potential role in tumor-initiating cells
EpCAM and its potential role in tumor-initiating cells. Sannia Imrich, et al. Cell Adh Migr. 2012 Jan 1;6(1):30-38. PMC3364135, F2

Figure 2. EpCAM expression in normal and regenerating liver, mature hepatocytes, liver carcinomas and TICs thereof. During liver morphogenesis and regeneration upon injury or chronic inflammation, EpCAM expression correlates with a proliferative and low differentiation. Liver precursors (hepatoblasts) are characterized by EpCAMhigh and downregulate this EpCAM expression upon differentiation into mature hepatocytes (differentiationlow). This process is partly regulated by the Wnt signaling pathway, which also dictates EpCAM expression. For the case of malignant transformation, EpCAM remains highly expressed in liver TICs and show an intermediate phenotype in hepatocellular carcinomas (differentiationintermediate).

Automatic matches of the figure's words to Homo sapiens gene names (unchecked): EPCAM, WNT1, WNT2, WNT2B, WNT3, WNT3A, WNT4, WNT6, WNT7A, WNT7B, WNT8A, WNT8B, WNT9A, WNT9B, WNT10A, WNT10B, WNT11, WNT16, WNT5A, WNT5B, IGH, IGHV3OR16-7, IGHV3-69-1, RIPK4, TNF
